Pathway: fatty acid biosynthesis
Organism: Salmonella schwarzengrund (strain CVM19633)

Class: Lipid metabolism

Member: Acyl carrier protein, gene acpP (SeSA_A1266), UniProt B4TTG0
  Location: Cytoplasm
  Function: Carrier of the growing fatty acid chain in fatty acid biosynthesis.
  Evidence for the pathway: by sequence model
Member: 3-hydroxydecanoyl-[acyl-carrier-protein] dehydratase, gene fabA (SeSA_A1130), UniProt B4TSI0, EC 4.2.1.59, 5.3.3.14
  a (3R)-hydroxyacyl-[ACP] = a (2E)-enoyl-[ACP] + H2O [RHEA:13097]
  (3R)-hydroxydecanoyl-[ACP] = (2E)-decenoyl-[ACP] + H2O [RHEA:41860]
  (2E)-decenoyl-[ACP] = (3Z)-decenoyl-[ACP] [RHEA:23568]
  Location: Cytoplasm
  Evidence for the pathway: by sequence model
